Na+-glucose cotransporters in intestine (a) and kidney (b)
The SLC-ome of membrane transport: From molecular discovery to
physiology and clinical applications. Gergely Gyimesi, et al. Physiol Rev. 2025 Sep 30;NA(NA). PMC7619124, F14

SGLT1 (SLC5A1) is expressed in the brush border membrane of enterocytes as well as in the apical membranes of kidney proximal tubule S3 segments. SGLT2 (SLC5A2) is specifically expressed in the apical membranes of kidney proximal tubule S1 segments. GLUT2 (SLC2A2) is expressed in the basolateral membranes of intestinal and renal proximal tubule cells. GLUT5 (SLC2A5) facilitates fructose uptake in the intestine in the apical and basolateral membranes. Basolateral GLUT2 in enterocytes aids in the transport of fructose as well. SGLT2 inhibitors (gliflozins) lower blood glucose levels and have shown great efficacy in the treatment of T2D. Gliflozins improve glycemic control and reduce body weight and systolic and diastolic blood pressure. Inhibition of Na+-coupled glucose reabsorption via SGLT2 increases Na+ exposure at the macula densa. As a result, macula densa cells reduce renin release to suppress the renin-angiotensin-aldosterone system (RAAS) and vasoconstrict afferent arterioles to reduce hyperfiltration commonly associated with diabetes. Tight junctions shown in (a) seal the paracellular pathway but can also form selective semipermeable paracellular pathways for small cations, anions and water (12)
